HMOX1 (Homo sapiens): relations recorded in Comparative Toxicogenomics Database (part 1 of 2)
Gene-to-gene relations here were derived automatically, often by joining two papers through a shared chemical. They need not mean that one gene acts on the other.

HMOX1 catalyses a step that follows the step catalysed by SLC46A1 [PMID 12783778, 15226216, 15582353, 16143108, 16356137, 17156779 and 2 more].
HMOX1 catalyses a step that precedes the step catalysed by ABCC4 [PMID 19428335, 22155307, 22155354, 27659809]; AGT [PMID 17666345, 20888885]; APP [PMID 19428335, 22155307, 28721267]; CGA [PMID 19428335, 21251947, 22155307, 25016925]; COMT [PMID 11160877, 18799798]; CYP1A1 [PMID 10874126, 21660147]; CYP26A1 [PMID 12091498, 17460545, 21660147, 25492813]; CYP2C8 [PMID 10874126, 21660147]; CYP2C9 [PMID 10874126, 21660147]; CYP3A4 [PMID 10874126, 21660147]; CYP4A11 [PMID 19428335, 22155307, 23747687]; EGFR [PMID 16213893, 19428335, 22155307]; F2 [PMID 19428335, 22155307, 26385185]; GSTA1 [PMID 8886613, 9084911, 15602829, 15946636]; GSTA2 [PMID 9084911, 9877184, 15602829, 15946636]; GSTA4 [PMID 14727915, 15602829]; GSTM1 [PMID 6095330, 7826396, 8886613, 9084911, 9545290, 10973735 and 1 more]; GSTM2 [PMID 8924604, 10858281, 15602829]; GSTM3 [PMID 9545290, 15602829]; GSTP1 [PMID 7826396, 8886613, 9877184, 15602829]; GSTT1 [PMID 14727918, 15602829]; GSTZ1 [PMID 1846734, 15602829]; IFNG [PMID 20888885, 28242320, 34352350]; IL1B [PMID 11882577, 12681956, 12690112, 15180920, 17605605, 18842672 and 7 more]; IL4 [PMID 19428335, 19767084, 22155307, 23688403].
HMOX1 catalyses a step that precedes the step catalysed by INS [PMID 20888885, 20960276, 26364587]; MAOA [PMID 18799798, 26721607]; MAOB [PMID 18799798, 26721607, 30036687]; MPO [PMID 15602829]; NOS3 [PMID 20562903, 20888885]; PLA2G4A [PMID 19428335, 20850495, 22155307]; PTGS2 [PMID 18187276, 19428335, 20850495, 21913898, 22155307]; SCT [PMID 16168596, 18799798]; SOD2 [PMID 15821039, 15964507, 16619034, 16959961, 17895890, 18178725 and 4 more]; SULT1A1 [PMID 10623578, 18799798]; SULT1A3 [PMID 10623578, 11181495, 14570759, 18799798, 19646966]; TNF [PMID 16784723, 17192516, 18549505, 19428335, 20888885, 21334316 and 2 more].
HMOX1 changes the state of ABCC1 [PMID 15579473, 15602829]; AGT [PMID 15602829, 26111765]; AKR1B1 [PMID 11306073, 15602829]; AKR1C3 [PMID 21660147, 32588086]; ALB [PMID 5561865, 15226216, 15602829, 16336266, 16462769, 16569428 and 13 more]; ALDH3B1 [PMID 15602829, 20699116]; AMBP [PMID 16461020, 21660147]; ANGPT2 [PMID 17170094, 21660147]; APOA2 [PMID 8668150, 21660147]; APOD [PMID 21660147, 28182653]; APP [PMID 15602829, 15993987, 16959961, 17199430, 18178725, 19136476 and 4 more]; AREG [PMID 17763283, 21660147]; AS3MT [PMID 15602829, 22955273, 25349987]; ATF1 [PMID 12164941, 19428335, 22155307]; ATF3 [PMID 19428335, 22155307, 30409902]; ATF4 [PMID 15602829, 24515801]; ATG12 [PMID 21660147, 28978663]; ATG5 [PMID 21660147, 28978663]; ATP5PF [PMID 12690112, 15949477, 18842672, 19428335, 23266269, 23318726]; BAX [PMID 16242776, 19428335, 21660147, 22155307]; BCL2 [PMID 12690112, 17136320, 18842672, 19428335, 23266269, 23318726]; BID [PMID 12690112, 15126337, 15602829, 16219905, 18098270, 18842672 and 7 more]; BTG2 [PMID 16782888, 21660147]; CAMK2G [PMID 17431504, 21660147]; CASP3 [PMID 10222263, 12140745, 12690112, 15126337, 15198987, 15226216 and 39 more].
HMOX1 changes the state of CASP7 [PMID 10222263, 15602829, 16166294, 20888885, 21660147, 24515801]; CASP8 [PMID 15602829, 16135400, 16242776, 18098270, 21660147, 24515801]; CASP9 [PMID 16166294, 16826196, 17387344, 17701358, 19428335, 21660147 and 2 more]; CCL2 [PMID 10919993, 15602829, 15821039, 16959961, 18178725, 19158351 and 3 more]; CCL3 [PMID 16959961, 18178725, 19428335, 21913898, 22155307, 23355332]; CCL4 [PMID 19428335, 21913898, 22155307]; CCL5 [PMID 10919993, 13678430, 15602829, 20888885]; CCNA2 [PMID 12012012, 21660147]; CCNE1 [PMID 16765349, 16766008, 21660147]; CCNH [PMID 16935935, 21660147]; CD1D [PMID 17392484, 21660147]; CDK2 [PMID 12012012, 16765349, 16766008, 21660147]; CEBPA [PMID 16226872, 16325577, 16608438, 21660147]; CEBPB [PMID 16352814, 17656649, 19690170, 21660147]; CEBPE [PMID 17431504, 21660147]; CRABP2 [PMID 15958702, 16919229, 16979656, 17387344, 21660147]; CREB1 [PMID 12164941, 19428335, 22155307]; CREBBP [PMID 16417649, 16757381, 17307735, 21660147]; CRIPTO [PMID 16954206, 21660147]; CRIPTO3 [PMID 16954206, 21660147]; CXCL10 [PMID 13678430, 19428335, 20888885, 21913898, 22155307]; CXCL12 [PMID 17656649, 21660147]; CXCL16 [PMID 16142401, 21660147]; CXCL8 [PMID 10919993, 15602829, 17235257, 17709599, 17763283, 18832182 and 6 more]; CYCS [PMID 10222263, 10356289, 10358093, 20888885].
HMOX1 changes the state of CYP19A1 [PMID 19001523, 19428335, 20351196, 22155307, 30409902]; CYP26A1 [PMID 21660147, 21906690]; CYP26B1 [PMID 21660147, 21906690]; CYP26C1 [PMID 21660147, 21906690]; CYP3A4 [PMID 15602829, 18206979]; CYP7A1 [PMID 21660147, 30709899]; DAXX [PMID 19690170, 21660147]; DDIT3 [PMID 17709599, 19428335, 22155307]; DFFA [PMID 17701358, 17960384, 21660147]; DGCR8 [PMID 16959961, 18178725, 21454614]; DPYSL2 [PMID 17229153, 21660147]; DRD1 [PMID 12887611, 15985612, 18799798]; DRD2 [PMID 18799798, 19439595, 21660147, 26655721]; DRD3 [PMID 18799798, 30102254, 31323226]; DRD4 [PMID 18799798, 30102254, 31323226]; EDN1 [PMID 15226216, 15602829, 16462769, 16595661, 21448202, 22688006 and 2 more]; EGLN1 [PMID 15602829, 16649251, 19136476]; EP300 [PMID 19428335, 22155307, 30409902]; ESRRA [PMID 19428335, 20351196, 22155307]; FEN1 [PMID 15602829, 19136476, 20622253]; FOLR2 [PMID 16740727, 21660147]; FOS [PMID 21660147, 30709899]; FTH1 [PMID 15602829, 17070541, 19136476]; FTL [PMID 12644586, 15602829, 19136476]; FTMT [PMID 12644586, 15602829, 19136476].
HMOX1 changes the state of FXN [PMID 15602829, 16911956, 19136476]; GAPDH [PMID 15602829, 21827172]; GCLC [PMID 18799798, 23377617]; GDNF [PMID 16849523, 21660147]; GSTA1 [PMID 12147362, 15602829]; GSTA3 [PMID 15454730, 15595823, 15602829]; GSTM1 [PMID 15602829, 22085405]; GSTZ1 [PMID 9396740, 11327815, 12852784, 15173170, 15602829]; GUCY1A1 [PMID 20888885]; GUCY1B1 [PMID 16959961, 18178725, 20888885]; H3-4 [PMID 15959780, 21660147]; H4C1 [PMID 17079450, 21660147]; H4C11 [PMID 17079450, 21660147]; H4C12 [PMID 17079450, 21660147]; H4C13 [PMID 17079450, 21660147]; H4C14 [PMID 17079450, 21660147]; H4C15 [PMID 17079450, 21660147]; H4C16 [PMID 17079450, 21660147]; H4C2 [PMID 17079450, 21660147]; H4C3 [PMID 17079450, 21660147]; H4C4 [PMID 17079450, 21660147]; H4C5 [PMID 17079450, 21660147]; H4C6 [PMID 17079450, 21660147]; H4C8 [PMID 17079450, 21660147]; H4C9 [PMID 17079450, 21660147].
HMOX1 changes the state of HAS2 [PMID 17307735, 21660147]; HBA1 [PMID 15602829, 19136476]; HBA2 [PMID 15602829, 19136476]; HDAC8 [PMID 15602829, 16681389, 19136476]; HGF [PMID 11223164, 17170094, 21660147]; HIF1A [PMID 19428335, 22155307, 30409902]; HNF4A [PMID 21660147, 30709899]; HPGD [PMID 19428335, 22155307, 25526675]; HPRT1 [PMID 20888885, 22303861, 28454271]; HRAS [PMID 9345283, 15602829]; HTR3A [PMID 17360702, 18799798]; HTR3B [PMID 17360702, 18799798]; IDO1 [PMID 16834326, 20888885]; IFNG [PMID 11970994, 13678430, 15602829, 15799959, 16872382, 17079650 and 4 more]; IGF2 [PMID 16680587, 21660147]; IGF2R [PMID 16680587, 21660147]; IL10 [PMID 13678430, 15602829, 16872382, 17209053, 18214930, 20888885 and 1 more]; IL12A [PMID 11369638, 17118196, 19428335, 21660147, 22155307]; IL12B [PMID 11369638, 17118196, 19428335, 21660147, 22155307]; IL13 [PMID 15602829, 15788148, 17079650, 18214930, 19428335, 22155307]; IL1B [PMID 16959961, 18178725, 21660147, 23355332, 26892147]; IL2 [PMID 12421932, 12690112, 18842672, 19428335, 21660147, 22429591 and 2 more]; IL4 [PMID 15602829, 15788148, 16872382, 18214930, 19428335, 21660147 and 1 more]; IL5 [PMID 13678430, 15788148, 19428335, 20888885, 22155307]; IL6 [PMID 12690112, 15226216, 15379866, 15602829, 16462769, 16595661 and 11 more].
HMOX1 changes the state of INS [PMID 16473924, 18645345, 18799798, 21660147]; IRF1 [PMID 16530516, 21660147]; ITGAV [PMID 11369141, 11718225, 21660147]; ITGB1 [PMID 11369141, 11718225, 21660147]; JUN [PMID 18200630, 21660147, 30709899]; LCN1 [PMID 16461020, 21660147]; LCN2 [PMID 16671099, 21660147]; LYZ [PMID 16959961, 18178725, 23355332]; MAPT [PMID 16180106, 16417947, 18799798, 21660147, 26655721]; MED1 [PMID 17307735, 21660147]; MIR223 [PMID 16325577, 21660147]; MMP2 [PMID 11929863, 12690112, 15147517, 15602829, 17561096, 18842672 and 6 more]; MMP9 [PMID 15147517, 15602829, 17015178, 19428335, 19880272, 22155307]; MT1A [PMID 10548558, 20888885]; NCOA1 [PMID 15578590, 21660147]; NCOA2 [PMID 15578590, 21660147]; NCOA3 [PMID 15578590, 16456540, 17307735, 21660147]; NEIL1 [PMID 15602829, 19136476, 20622253]; NEIL2 [PMID 15602829, 19136476, 20622253]; NFIA [PMID 16325577, 21660147]; NFKB1 [PMID 15602829, 17640567]; NOS2 [PMID 17306764, 21660147]; NPHS1 [PMID 12660332, 21660147]; NPM1 [PMID 17318229, 21660147]; NR1I3 [PMID 21660147, 31312845].
HMOX1 changes the state of NR2F2 [PMID 19001523, 19428335, 22155307]; NR4A1 [PMID 14592536, 21660147]; NR5A1 [PMID 19001523, 19428335, 22155307]; NR6A1 [PMID 16954206, 21660147]; OBP2A [PMID 16461020, 21660147]; PARP1 [PMID 10811113, 12690112, 14519626, 14660655, 15126337, 15198987 and 28 more]; PAX3 [PMID 17229153, 21660147]; PCNA [PMID 16055921, 21660147]; PDK4 [PMID 16757381, 21660147]; PML [PMID 12130515, 16935935, 21660147, 28130038]; POLB [PMID 15602829, 19136476, 20622253]; POU2F1 [PMID 16352814, 21660147]; PPARG [PMID 14506281, 21660147]; PPP2CA [PMID 16206244, 21660147]; PRAME [PMID 16179254, 21660147]; PRMT1 [PMID 16782888, 21660147]; PRNP [PMID 12690112, 18842672, 19428335, 19697239, 23266269, 23318726]; PTGDR [PMID 9579725, 19428335, 22155307, 27636113]; PTGDS [PMID 16461020, 21660147, 22043816]; PTGER1 [PMID 19428335, 20335389, 22155307]; PTGER2 [PMID 19428335, 22155307, 27636113, 30102254]; PTGER3 [PMID 17242161, 19428335, 22155307, 30102254]; PTGS2 [PMID 12164941, 19428335, 22155307]; PTK2 [PMID 9388267, 9706149, 9755104, 10811113, 10828028, 11369141 and 58 more]; RARA [PMID 1318502, 12130515, 14592536, 15171703, 15578590, 16055921 and 14 more].
HMOX1 changes the state of RARB [PMID 15958702, 15959780, 16740727, 17079450, 17387344, 21660147 and 1 more]; RARG [PMID 1318502, 9144408, 12504905, 15615532, 16417947, 16740727 and 8 more]; RB1 [PMID 16226872, 21660147]; RBL2 [PMID 16206244, 21660147]; RBP1 [PMID 17079450, 21660147]; RBP4 [PMID 16461020, 21660147]; RELA [PMID 15602829, 17640567, 20116392]; RORB [PMID 21660147, 31195007]; RXRA [PMID 14592536, 15171703, 16757381, 16946489, 17306764, 17392484 and 6 more]; RXRB [PMID 15958702, 21660147, 23843199]; RXRG [PMID 21660147, 23843199]; SAT1 [PMID 14506281, 21660147]; SCN2A [PMID 21660147, 26655721]; SERPINE1 [PMID 11681624, 15821039, 16959961, 18178725]; SIN3A [PMID 16782888, 21660147]; SIRT1 [PMID 15602829, 19428335, 22155307, 30409902]; SLC18A2 [PMID 7912402, 18799798]; SLC40A1 [PMID 15602829, 19136476, 20655381]; SLCO1A2 [PMID 21660147, 22474172]; SNAP25 [PMID 21660147, 26655721]; SOD1 [PMID 15602829, 18799798, 23612299, 31162603]; SP1 [PMID 16740727, 16757381, 17307735, 21660147]; SPI1 [PMID 16352814, 21660147]; SPTAN1 [PMID 16826196, 21660147]; STAR [PMID 19001523, 19428335, 22155307].
HMOX1 changes the state of TF [PMID 2039817, 8782865, 11193083, 15214510, 15602829, 16564538 and 9 more]; TFAP2A [PMID 17229153, 17318229, 21660147]; TGFA [PMID 16473924, 21660147]; TGFB1 [PMID 15821039, 16959961, 17098229, 18178725, 19268487, 21660147]; TGFB2 [PMID 15970678, 16473924, 21660147]; THRB [PMID 21660147, 31566444]; TK1 [PMID 20888885, 22303861, 28454271]; TNF [PMID 13678430, 15379866, 15602829, 16959961, 17079650, 18178725 and 8 more]; TP53 [PMID 12690112, 12807757, 15602829, 15674351, 17136320, 18446786 and 8 more]; TUBB3 [PMID 21660147, 26655721]; VDR [PMID 21660147, 22474172]; VEGFA [PMID 16096774, 16116481, 17170094, 18832182, 19428335, 19910455 and 2 more]; WT1 [PMID 19001523, 19428335, 22155307]; XAF1 [PMID 16530516, 21660147]; ZMYND8 [PMID 21660147, 26655721].
HMOX1 controls consumption of HEME [PMID 10467099, 12783778, 15226216, 15582353, 19136476, 20638379]; chelidonine [PMID 15602829]; diquat [PMID 15821039, 16959961, 18178725]; ethanol [PMID 15602829, 18842672, 19428335, 23266269, 23318726]; glycosaminoglycan [PMID 18200630]; paraquat [PMID 15821039, 16959961, 18178725]; tyramine [PMID 18799798].
HMOX1 controls expression of ADGRE1 [PMID 23390531]; ATG5 [PMID 18200630]; BCL2L1 [PMID 26542248]; CASP3 [PMID 26542248]; CCL2 [PMID 25620054]; CFTR [PMID 18200630]; CLEC10A [PMID 23390531]; COL2A1 [PMID 23406266]; COX4I1 [PMID 24041027]; CXCL12 [PMID 23390531]; CYP1A1 [PMID 19526463]; DUSP10 [PMID 29165873]; EPAS1 [PMID 23406266]; FLT1 [PMID 25371888]; HAX1 [PMID 18842672]; HIF1A [PMID 27297870, 37563788]; HMGB1 [PMID 20110250]; ICAM1 [PMID 19371606, 19608869, 20116392, 26968795]; IGF1 [PMID 18200630]; IGFBP3 [PMID 18200630]; IL10 [PMID 23390531]; IL1B [PMID 18799798, 20131233]; IL6 [PMID 19608869, 20131233]; JUN [PMID 27829220]; MMP1 [PMID 18200630, 19136476, 20110250].
HMOX1 controls expression of MMP13 [PMID 18200630, 23406266]; MMP2; MMP3 [PMID 20110250]; MMP9 [PMID 23288142, 27829220]; MRC1 [PMID 23390531]; NDUFB8 [PMID 24041027]; NFE2L2 [PMID 20519851]; NOS2 [PMID 21954917, 30769049]; NQO1 [PMID 19526463, 20188822, 20837117, 22120038]; NRF1 [PMID 24041027]; PPARGC1A [PMID 24041027]; PTGES [PMID 21954917]; PTGS2 [PMID 21954917]; SLC25A19 [PMID 16595661]; SOD2; SOX9 [PMID 23406266]; TFAM [PMID 24041027]; TNF [PMID 18799798, 20131233, 23406266]; UQCRC1 [PMID 24041027]; VCAM1 [PMID 19608869]; VEGFA [PMID 20083128, 23390531, 37563788].
HMOX1 controls production of FREE Fe [PMID 15602829, 19136476]; HEME [PMID 16959961, 18178725]; Iron [PMID 15602829, 19136476]; all-trans-retinoic acid [PMID 21660147]; bilirubin IXalpha [PMID 15226216, 15602829, 16462769, 16595661, 21448202, 22688006 and 1 more]; carbon monoxide [PMID 9380736, 10467099, 11880364, 12783778, 15582353, 16356137 and 4 more]; dopamine [PMID 18799798]; glutathione [PMID 15602829]; malonaldehyde [PMID 15602829]; nitric oxide [PMID 20888885]; prostaglandin E2 [PMID 19428335, 22155307]; reactive oxygen species [PMID 12690112, 18842672, 19428335, 23266269, 23318726]; superoxide [PMID 15821039, 16959961, 18178725].
HMOX1 has its expression controlled by AGT; AHR [PMID 23583297, 30291945]; AKT1 [PMID 21840424, 26385185]; ALB [PMID 32530271, 33841860]; ATG7 [PMID 32525701]; ATP7B [PMID 24892424]; BACH1 [PMID 17065227, 18550526, 26244607, 27393035, 31518892]; BECN1 [PMID 35123989]; BLVRA [PMID 15741166]; BMAL1 [PMID 29061316, 30316844]; BMP4 [PMID 34480604]; BRD4 [PMID 24763052]; CASC9 [PMID 35913601]; CAT [PMID 20673999, 21997482, 25051199, 25462065, 32525552]; CDKN1A [PMID 26687534, 28757460, 29486183]; CEBPA [PMID 32623605]; CYP3A4 [PMID 26958860]; DNM1L [PMID 37084995]; EGF [PMID 34480604]; ESR1 [PMID 23583297]; ESR2 [PMID 19059307]; FGF2 [PMID 34480604]; FGF9 [PMID 34480604]; FOXO1 [PMID 26385185]; GSK3B [PMID 25246272].
HMOX1 has its expression controlled by HECTD4 [PMID 35713687]; HIF1A [PMID 9038135, 27286880]; HSF1 [PMID 15618017]; ICAM1 [PMID 17973899]; IFNG [PMID 10349844, 22173130, 27818126, 30768972]; IGF1 [PMID 36114797]; IL1A [PMID 27818126]; IL1B [PMID 20217200, 21954917]; INHBA [PMID 34480604]; INS [PMID 28628672]; JUN [PMID 24934751]; KEAP1 [PMID 22476201, 29966676]; KIT; LGALS1 [PMID 20695460]; MAP2K6 [PMID 20888885]; MAPK1 [PMID 30513525]; MAPK14 [PMID 18357586, 26275128]; MAPK3 [PMID 21840424]; MAPK8 [PMID 26291278, 26385185]; MAPKAPK2 [PMID 26275128]; MIR155 [PMID 26844784, 29260515]; MT2A [PMID 16636651]; MTF1 [PMID 32661532]; NFE2L2 [PMID 10473555, 10874044, 17065227, 18048804, 18404528, 19136476 and 72 more]; NFKBIA [PMID 22342292].
HMOX1 has its expression controlled by NOG [PMID 27188386]; NQO1 [PMID 17724089, 20418481, 21034357, 23535287]; NR1I2 [PMID 30291945]; PIK3CA [PMID 26385185]; PINK1 [PMID 21366594]; PKN3 [PMID 26275128]; PPARA [PMID 16197558]; PPARG [PMID 16197558]; PPARGC1A [PMID 37497868]; PRKAA1 [PMID 25575725]; PRKAA2 [PMID 25575725]; PRKCA [PMID 18357586]; PRKCD [PMID 18357586, 21238556]; PTGFR [PMID 33486071]; PTK2B [PMID 26385185]; RARA [PMID 25003661]; RELA [PMID 19747488]; RIPK3 [PMID 34474091]; S100B; SESN2 [PMID 31054940]; SIRT1 [PMID 37354967, 37436358]; SLC46A1 [PMID 17156779]; SMARCA4; SNCA [PMID 21735318]; SOD2 [PMID 23412769].
HMOX1 has its expression controlled by SP1 [PMID 26385185]; SQSTM1 [PMID 27393035, 28125038, 32525701]; TGFB1 [PMID 30165855, 32980322]; TNF [PMID 21971136, 27818126, 30096344, 35724838]; TP53; TRAP1 [PMID 21366594]; TYMP [PMID 11103787, 15841086]; VDR [PMID 31472180]; VEGFA; XIAP [PMID 30590774].
HMOX1 has its state changed by ABCB1 [PMID 17244614, 32946573]; ABCG2 [PMID 17244614, 37660740]; AKR1C3 [PMID 21552291, 21910479]; AKR7A2 [PMID 21552291, 21910479]; ALAD [PMID 17244614, 25728017]; ALB [PMID 11961005, 21552291]; ALOX5 [PMID 10698703, 21552291]; AOC3 [PMID 16081681, 21552291]; APP [PMID 12192006, 21552291, 24276282]; AQP7 [PMID 11972053, 18550526, 32406909]; AQP9 [PMID 11972053, 18550526, 19341753, 32406909]; AS3MT [PMID 18550526, 28537708, 32406909]; ATP7A [PMID 21552291, 29058724]; BRD4 [PMID 24763052]; CA1 [PMID 17244614, 23720494]; CAT [PMID 7491977, 9825118, 11297530, 11641398, 18930813, 19231354 and 7 more]; CSF2 [PMID 21552291, 37871686]; CTSL [PMID 18550526, 23968587, 32406909]; CYP1A1 [PMID 21552291, 25061110]; CYP1A2 [PMID 21552291, 25061110]; CYP2C9 [PMID 21552291, 25061110]; CYP2D6 [PMID 21552291, 25061110]; CYP2E1 [PMID 21552291, 25061110]; CYP3A4 [PMID 21552291, 25061110]; CYP4A11 [PMID 21552291, 25061110].
HMOX1 has its state changed by DCXR [PMID 21552291, 28595002]; EGF [PMID 1502195, 17244614]; ESR1 [PMID 17244614, 31689473]; GCLC [PMID 17244614, 19515364]; GCLM [PMID 17244614, 18560528, 21925580]; GPX1 [PMID 8824885, 21552291]; GSS [PMID 17244614, 21967774]; GSTA1 [PMID 17244614, 19515364]; GSTM1 [PMID 17244614, 19515364, 25728017]; GSTO1 [PMID 16930657, 18550526, 32406909]; GSTP1 [PMID 17244614, 18560528, 19515364, 21967774]; GSTT1 [PMID 17244614, 19515364, 21967774]; HSPA1B [PMID 16513158, 17244614]; HTN3 [PMID 18975018, 21552291]; IAPP [PMID 21552291, 23793354]; IFNA1 [PMID 16005709, 17244614]; IFNA13 [PMID 16005709, 17244614]; IFNG [PMID 17244614, 19306086, 21552291, 24518246]; IGF1 [PMID 21552291, 22843358]; IL13 [PMID 21552291, 24518246]; IL1A [PMID 1502195, 9278552, 17244614]; IL1B [PMID 1502195, 10802230, 17244614, 21552291]; IL6 [PMID 16513158, 17244614, 20471814, 21333594]; INS [PMID 21552291, 22031853]; LEP [PMID 10965932, 17244614].
HMOX1 has its state changed by MCOLN1 [PMID 17244614, 20864526]; MIR182 [PMID 17244614, 22045813]; MIR183 [PMID 17244614, 22045813]; MIR96 [PMID 17244614, 22045813]; MT1A [PMID 17244614, 19515364, 22233731, 22995156]; MT1M [PMID 17244614, 22233731]; MT2A [PMID 17244614, 20303360, 21328412, 22233731]; MT4 [PMID 17244614, 19515364]; NBDY [PMID 17244614, 23720494]; NFE2L2 [PMID 31216030]; NGB [PMID 17244614, 19154338]; NQO1 [PMID 9343371, 15044633, 21552291]; PNP [PMID 12928150, 18550526, 19248796, 32406909]; POR [PMID 20561902, 21215309, 21552291, 25061110, 27558805, 29058724]; PPCDC [PMID 17244614, 23720494]; PRDX1 [PMID 21552291]; PRKCD [PMID 21552291, 25523949]; PRNP [PMID 17112476, 21552291]; PSEN1 [PMID 17244614, 21239495]; SELENOP [PMID 17244614, 21967774]; SIRT6 [PMID 21552291, 31216030, 36356655]; SLC11A2 [PMID 12388109, 17244614, 19306086, 22562489, 25772431, 28904291]; SLC22A8 [PMID 17244614, 32946573]; SLC30A1 [PMID 17244614, 18615482]; SLC30A2 [PMID 17065149, 17126599, 17244614, 17349999, 19494234, 19496757].
HMOX1 has its state changed by SLC30A3 [PMID 17244614, 17349999]; SLC30A5 [PMID 17234632, 17244614]; SLC30A8 [PMID 16984975, 17244614]; SLC39A1 [PMID 11301334, 12888280, 14525987, 15322118, 17126599, 17244614 and 1 more]; SLC39A14 [PMID 17244614, 28904291]; SLC39A4 [PMID 12801924, 14709598, 15322118, 17126599, 17202136, 17244614]; SLC39A6 [PMID 12839489, 17126599, 17244614, 18272141]; SLC39A8 [PMID 17244614, 18390834, 22345571, 26102734, 34822840]; SLC3A2 [PMID 17244614, 28786956]; SLC45A4 [PMID 21552291, 29058724]; SLC47A1 [PMID 17244614, 27871888]; SLC47A2 [PMID 17244614, 27871888]; SLCO1B1 [PMID 16479312, 18550526, 32406909]; SNCA [PMID 21552291]; SOD1 [PMID 8824885, 21552291]; SOD2 [PMID 10464329, 11297530, 12538496, 16162655, 16910777, 18930813 and 5 more]; TNF [PMID 7532385, 7534305, 9374527, 10802230, 12723939, 16513158 and 6 more]; TRPM7 [PMID 17244614, 30770447, 32080757]; TRPV5 [PMID 17244614, 23968883]; TRPV6 [PMID 17244614, 21146870, 23968883]; VDR [PMID 17244614, 25728017]; VEGFA [PMID 21552291, 31162603].
HMOX1 is affected by (+)-catechin [PMID 16799064]; (+)-epicatechin-3-O-gallate [PMID 29061316]; (+)-pilocarpine [PMID 20971094, 32234387]; (+)-schisandrin B [PMID 25946486]; (+)-taxifolin [PMID 16799064]; (+)-trans-(S)-allethrin [PMID 35511042]; (-)-citrinin [PMID 26260164, 36460223]; (-)-epigallocatechin 3-gallate [PMID 16243536, 16799064, 29061316, 29572906]; (1S)-bornane-2,3-dione [PMID 26658076]; (R)-noradrenaline [PMID 24929186]; (R)-pantothenic acid [PMID 19397697]; (R,R,R)-alpha-tocopherol [PMID 8743975, 22053912, 36058301]; (S)-colchicine [PMID 33617922]; (S)-duloxetine hydrochloride [PMID 29134401]; (S)-naringenin [PMID 15316927, 22709785, 24561720]; (S)-ropivacaine [PMID 36858639]; (Z)-ligustilide [PMID 23441843, 30243965]; 1,1'-azobis(N,N-dimethylformamide) [PMID 21242307]; 1,10-phenanthroline [PMID 9747510, 15629867, 20888885]; 1,2-naphthoquinone [PMID 21997482]; 1,3-benzothiazole-2-thiol [PMID 20713136, 23445166, 24211530]; 1,3-dichloropropan-2-ol [PMID 35870111]; 1,4-benzoquinone [PMID 21059386, 23290930, 25437431, 28645578]; 1,4-phenylenediamine [PMID 16314067, 19033392, 20491607, 20713136, 23445166, 25724174 and 2 more]; 1-(5-Isoquinolinesulfonyl)-2-Methylpiperazine [PMID 26275128].
HMOX1 is affected by 1-chloro-2,4-dinitrobenzene [PMID 16314067, 19033392, 20146380, 20566472, 20713136, 25236440 and 3 more]; 1-fluoro-2,4-dinitrobenzene [PMID 23445166, 25091725]; 1-nitropyrene [PMID 28633978]; 1-phenyl-1,2-propanedione [PMID 20491607]; 15-deoxy-delta(12,14)-prostaglandin J2 [PMID 11078701, 15618017, 15994020, 19136476]; 15-oxo-ETE [PMID 25450232]; 17beta-estradiol [PMID 16298037, 17404688, 19484750, 20106945, 23583297, 30165855]; 2''-galloylhyperin [PMID 28213291]; 2,2',4,4'-Tetrabromodiphenyl ether [PMID 25305463, 26808241, 31173147]; 2,2',5,5'-tetrachlorobiphenyl [PMID 36804509]; 2,2'-bipyridine [PMID 20934533, 26945724]; 2,2,2-tetramine [PMID 25714994]; 2,3,7,8-tetrachlorodibenzodioxine [PMID 14691204, 16274885, 16960034, 17606337, 18078826, 18163543 and 16 more]; 2,3-dimethoxynaphthalene-1,4-dione [PMID 17547211]; 2,4,6-tribromophenol [PMID 31675489]; 2,4-dibromophenyl 2,4,6-tribromophenyl ether [PMID 31675489]; 2,6-di-tert-butyl-4-methylphenol [PMID 8743975]; 2,6-dichloroindophenol [PMID 21034357]; 2-(2-amino-3-methoxyphenyl)chromen-4-one [PMID 12690112, 14647439, 17433488, 18332044, 18357586, 18636201 and 17 more]; 2-(octylamino)-1-[4-(propan-2-ylthio)phenyl]-1-propanol [PMID 32661532]; 2-aminophenol [PMID 20491607]; 2-bromo-2-(bromomethyl)pentanedinitrile [PMID 23445166, 26244607]; 2-deoxy-D-glucose [PMID 25246272]; 2-hexenal [PMID 20491607]; 2-hydroxyethyl methacrylate [PMID 30497689, 33248029].
HMOX1 is affected by 2-palmitoylglycerol [PMID 37199045]; 2-tert-butylhydroquinone [PMID 8612205, 10473555, 10874044, 10975858, 16014739, 16524372 and 29 more]; 22-Hydroxycholesterol [PMID 19426978]; 27-Hydroxycholesterol [PMID 33880675]; 3,3',4,4',5-pentachlorobiphenyl [PMID 21703328, 30768972, 35618242]; 3,3',5,5'-tetrabromobisphenol A [PMID 25172293, 25461914, 30055667, 30951941, 31675489]; 3,3'-diindolylmethane [PMID 23583297]; 3-Nitrofluoranthene [PMID 28633978]; 3-isobutyl-1-methyl-7H-xanthine [PMID 28628672]; 3-methylcholanthrene [PMID 19889059, 22100608]; 4,4'-sulfonyldiphenol [PMID 34186270]; 4-(N-nitrosomethylamino)-1-(3-pyridyl)butan-1-one [PMID 18508827]; 4-(ethoxymethylene)-2-phenyloxazol-5-one [PMID 26244607]; 4-aminophenol [PMID 26260164]; 4-hydroxynon-2-enal [PMID 18232660, 19191707, 20638469, 23845594, 24291486, 24423726 and 1 more]; 4-hydroxyphenyl retinamide [PMID 16972258, 21319187, 25246272]; 4-methoxyacetophenone [PMID 26244607]; 4-methylaminophenol [PMID 20491607]; 4-nitrobenzyl bromide [PMID 23445166, 25724174, 26244607]; 4-nitroquinoline N-oxide [PMID 32942007]; 5-aza-2'-deoxycytidine [PMID 26409248]; 5-chloro-7-iodoquinolin-8-ol [PMID 32661532]; 6-aminonicotinamide [PMID 25246272]; 6-chloro-2,3,4,9-tetrahydro-1H-carbazole-1-carboxamide [PMID 37436358]; 7,8-dihydroxycoumarin [PMID 30738023].
HMOX1 is affected by 7beta-aminocephalosporanic acid [PMID 24211530]; 8-bromo-3',5'-cyclic GMP [PMID 24041027]; 9,10-phenanthroquinone [PMID 15629867]; 9-cis-retinoic acid [PMID 31875996]; AL 8810 [PMID 33486071]; AM-251 [PMID 16500647]; AS1842856 [PMID 26385185]; ATP [PMID 34217685]; Arsenic [PMID 15337587, 19945496, 20478284, 23000044, 23794209, 24706384 and 9 more]; Arsenic Trioxide [PMID 15725085, 15894607, 16487037, 17258074, 17547211, 18336854 and 46 more]; Aurin [PMID 25477506]; BAPTA [PMID 21443188]; Bandrowski's base [PMID 20566472]; Bardoxolone methyl [PMID 21289052, 24530882, 25246272, 28790194, 34480604, 35724838 and 1 more]; Bisphenol A glycidylmethacrylate [PMID 20673999]; Bisphenol B [PMID 34186270]; Bromochloroacetonitrile [PMID 35842135]; Brusatol [PMID 33465425]; Bucillamine [PMID 19800902]; CGP 52608 [PMID 28238834]; CH-223191 [PMID 36646296]; CHIR 99021 [PMID 34480604]; Ca ++ [PMID 21443188]; Calcimycin [PMID 12788823]; Calphostin C [PMID 22659318].
HMOX1 is affected by Carnosol [PMID 20116392, 23942037]; Chitosamine [PMID 18077487]; Chloroacetonitrile [PMID 35842135]; Clofop [PMID 16197558]; Copper [PMID 15297030, 16093525, 17244614, 18078826, 19323979, 19747488 and 9 more]; D-penicillamine [PMID 19323979, 21242307, 22843330]; DDT [PMID 31521043]; Dehydroascorbate [PMID 19683516]; Dehydroascorbic Acid [PMID 19683516]; Delta(9)-tetrahydrocannabinol [PMID 21542829, 26504004, 30349652]; Dendrobine [PMID 36058301]; Di-n-octyl phthalate [PMID 34822940]; Diallyltetrasulfane [PMID 34887701]; Dibromoacetonitrile [PMID 35842135]; Dichloroacetonitrile [PMID 35842135]; Didecyldimethylammonium [PMID 32763356]; Diglycolic acid [PMID 29890265]; Dimethyldithiocarbamate [PMID 25714994]; Dithiothreitol [PMID 24489685]; EPZ015666 [PMID 31885778]; Eicosapentaenoic Acid [PMID 17092368, 24157545, 30769081]; FREE Fe [PMID 12393473, 20888885, 26419736]; GW 9662 [PMID 21333731]; Gastrodin [PMID 26634892]; Genipin [PMID 24413982].